Increased, serotonin (5-HT)
Key event 626, AOP-Wiki

Level of organisation: Cellular
Cell type: motor neuron
Component: process serotonin secretion (GO:0001820), object sodium-dependent serotonin transporter (PR:000015189), action decreased
Upstream events: Inhibition, 5-hydroxytryptamine transporter (5-HTT; SERT)
Downstream events: Increased, valve movement; Increased, muscular waves in foot; Decreased, anxiety; Increased, oocyte maturation; Increase, cilia movement; increased mantel display

Part of:
- 5-hydroxytryptamine transporter (5-HTT; SERT) inhibition leading to population decline (AOP 97, as key event)
- 5-hydroxytryptamine transporter (5-HTT; SERT) inhibition leading to decreased shelter seeking and increased predation (AOP 98, as key event)
- 5-hydroxytryptamine transporter (5-HTT) inhibition leading to population increase (AOP 195, as key event)
- 5-hydroxytryptamine transporter inhibition leading to decreased reproductive success and population decline (AOP 203, as key event)
- 5-hydroxytryptamine transporter inhibition leading to increased reproductive success and population increase (AOP 204, as key event)

How it works:
Increased concentration of serotonin in neuronal junctions either due to increased release of serotonin or diminished reuptake.